Organism: Homo sapiens

Complexes listed under this subunit:
1. TIPE3 x2 [PDB; PDB:4q9v]

Subunit: TNFAIP8L3